MNXR181231: alcohol dehydrogenase [NAD(P)+]

Reaction: NADH (MNXM10) + H(+) (MNXM1) + Phellandral (MNXM74856) = nerol (MNXM740317) + NAD(+) (MNXM8)
Mass and charge balanced.
Compounds:
- NADH (MNXM10; chebi:57945), C21H27N7O14P2, charge -2, SMILES NC(=O)C1=CN([C@@H]2O[C@H](COP(=O)([O-])OP(=O)([O-])OC[C@H]3O[C@@H](N4C=NC5=C4N=CN=C5N)[C@H](O)[C@@H]3O)[C@@H](O)[C@H]2O)C=CC1
- H(+) (MNXM1; mnx:PROTON), H, charge 1, SMILES [H+]
- Phellandral (MNXM74856; chebi:167401), C10H16O, charge 0, SMILES CC(C)C1CC=C(C=O)CC1
- nerol (MNXM740317; chebi:29452), C10H18O, charge 0, SMILES CC(C)=CCC/C(C)=C\CO
- NAD(+) (MNXM8; chebi:57540), C21H26N7O14P2, charge -1, SMILES NC(=O)C1=CC=C[N+]([C@@H]2O[C@H](COP(=O)([O-])OP(=O)([O-])OC[C@H]3O[C@@H](N4C=NC5=C4N=CN=C5N)[C@H](O)[C@@H]3O)[C@@H](O)[C@H]2O)=C1
EC numbers: 1.1.1.71 (alcohol dehydrogenase [NAD(P)(+)])

The same reaction in each source database:
- ModelSEED rxn35895 (alcohol dehydrogenase [NAD(P)+]; ALCOHOL-DEHYDROGENASE-NADP+-RXN.c.metaexp.CPD-12467_CPD-7978_NAD_NADH; alcohol dehydrogenase [NAD(P)]; alcohol:NAD(P)+ oxidoreductase; aldehyde reductase (NADPH/NADH); retinal reductase): NAD + Nerol = NADH + H+ + 4-isopropylcyclohexenecarbaldehyde
